Transcription factor: HMGA2 (high mobility group AT-hook 2)
Species: Homo sapiens
Database: OmniPath curated transcription factor targets

Targets, with the resources that list them (6):
- CDH1 (cadherin 1): CollecTRI, DoRothEA, ExTRI, TRRUST; PMID 19179606
- COL11A2 (collagen type XI alpha 2 chain): CollecTRI, DoRothEA, TRRUST; PMID 16375854
- IFNB1 (interferon beta 1): DoRothEA, PAZAR; PMID 10082546, 9199299
- IGF2BP2 (insulin like growth factor 2 mRNA binding protein 2): ARACNe-GTEx, CollecTRI, DoRothEA, ExTRI, TRRUST; PMID 15225648, 17426251, 22513850
- POU1F1 (POU class 1 homeobox 1): CollecTRI, DoRothEA, TRRUST; PMID 22199144
- SNAI1 (snail family transcriptional repressor 1): CollecTRI, DoRothEA, ExTRI, NTNU.Curated, TRRUST; PMID 18832382, 19179606, 22241470
